Motesanib
KEGG drug group DG01262

Class:
Antineoplastic
DG01918  Tyrosine kinase inhibitor
DG01917  Receptor tyrosine kinase inhibitor

Members:
D06678  Motesanib (USAN)
D08947  Motesanib diphosphate (USAN); Motesanib phosphate (JAN)
